AMP biosynthesis via salvage pathway in Rhodopseudomonas palustris (strain TIE-1)

Class: Purine metabolism

Sub-pathway: AMP from adenine
Step 1 of 1: Adenine phosphoribosyltransferase, gene apt (Rpal_4990), UniProt B3QA01, EC 2.4.2.7
  AMP + diphosphate = 5-phospho-alpha-D-ribose 1-diphosphate + adenine [RHEA:16609]
  Location: Cytoplasm
  Function: Catalyzes a salvage reaction resulting in the formation of AMP, that is energically less costly than de novo synthesis.
  Evidence for the pathway: by sequence model
